Possible Homo sapiens genes, matched automatically to the figure's text: EGF, NRG1, ERBB4, EGFR, ERBB3, SHC1, ADAM17, WWP1, ITCH, ADPRH, SOS1, NEDD4, ECD, TAB2, WWOX, PI3, PGR, GFAP, S100B, CSN2

Caption: ErbB4 signal pathway. WW-domain binding motifs in the C-tail of ERBB4 play an important role in the downregulation of ERBB4 receptor signaling, enabling the interaction of intact ERBB4, ERBB4 m80 and ERBB4 s80 with NEDD4 family of E3 ubiquitin ligases WWP1 and ITCH. The interaction of WWP1 and ITCH with intact ERBB4 is independent of receptor activation and autophosphorylation. Binding of WWP1 and ITCH ubiquitin ligases leads to ubiquitination of ERBB4 and its cleavage products, and subsequent degradation through both proteasomal and lysosomal routes [,]. In addition, the s80 cleavage product of ERBB4 JM-A CYT-1 isoform is the target of NEDD4 ubiquitin ligase. NEDD4 binds ERBB4 JM-A CYT-1 s80 (ERBB4jmAcyt1s80) through its PIK3R1 interaction site and mediates ERBB4jmAcyt1s80 ubiquitination, thereby decreasing the amount of ERBB4jmAcyt1s80 that reaches the nucleus [].
Paper: NEDD4 single nucleotide polymorphism rs2271289 is associated with keloids in Chinese Han population. Ying Zhao, et al. Am J Transl Res. 2016;8(2):544-555. PMC4846903, Figure 5
Pathway figure: ErbB4 signal pathway
